Kinetic measurements of one enzymatic reaction
Streptococcus pyogenes: streptopain (EC 3.4.22.10), speB (P0C0J0). Source: Substrate specificity of the streptococcal cysteine protease (PMID 11553627).
  forward direction
  values for wildtype, pH 7.0: kcat/Km(2-Aminobenzoyl-AIEAG-3-nitrotyrosine) 1.7e+04 M^-1 s^-1

Reaction: 2-Aminobenzoyl-AIEAG-3-nitrotyrosine + H2O <-> 2-Aminobenzoyl-AIE + AG-3-nitrotyrosine (SABIO-RK)